Lipids (part 4 of 6)
KEGG BRITE hierarchy br08002

[ST Sterol lipids]
ST05 Steroid conjugates
  ST0501 Glucuronides
    C04300 Estradiol-17alpha 3-D-glucuronoside
    C04806 17alpha-(N-Acetyl-D-glucosaminyl)-estradiol 3-D-glucuronoside
    C05503 17beta-Estradiol 3-(beta-D-glucuronide)
    C05504 16alpha,17beta-Estriol 16-(beta-D-glucuronide)
    C11131 2-Methoxy-estradiol-17beta 3-glucuronide
    C11132 2-Methoxyestrone 3-glucuronide
    C11133 Estrone 3-glucuronide
    C11134 Testosterone glucuronide
    C11135 Androsterone 3-glucuronide
    C11136 Etiocholan-3alpha-ol-17-one 3-glucuronide
    C11237 17beta-Estradiol 17-(beta-D-glucuronide)
    C11246 6alpha-Glucuronosylhyodeoxycholate
    C11288 16alpha,17beta-Estriol 3-(beta-D-glucuronide)
    C11289 17beta-Estradiol 3-sulfate-17-(beta-D-glucuronide)
    C11346 16alpha,17beta-Estriol 17-(beta-D-glucuronide)
  ST0502 Sulfates
    C02538 Estrone 3-sulfate
    C02822 Cortisol 21-sulfate
    C03642 Taurolithocholate sulfate
    C04555 3beta-Hydroxyandrost-5-en-17-one 3-sulfate
    C05468 5beta-Cyprinolsulfate
    C08357 Estradiol-17beta 3-sulfate
    C08358 2-Methoxyestrone 3-sulfate
    C08359 2-Methoxyestradiol-17beta 3-sulfate
    C11289 17beta-Estradiol 3-sulfate-17-(beta-D-glucuronide)
    C18044 3beta-Hydroxypregn-5-en-20-one sulfate
    C18043 Cholesterol sulfate
    C16261 5beta-Scymnol sulfate
    C16259 Petromyzonol 24-sulfate
  ST0503 Glycine conjugates
    C01921 Glycocholate
    C05464 Glycodeoxycholate
    C11301 Sulfoglycolithocholate
    C15559 Glycochenodeoxycholate 7-sulfate
    C05466 Glycochenodeoxycholate
    C15557 Glycolithocholate
  ST0504 Taurine conjugates
    C02592 Taurolithocholate
    C03642 Taurolithocholate sulfate
    C05122 Taurocholate
    C05463 Taurodeoxycholate
    C05465 Taurochenodeoxycholate
    C15516 Taurohyocholate
    C16868 Tauroursodeoxycholic acid
  ST0505 Other Steroid conjugates
    C16841 Squalamine
ST00 Other Sterol lipids

[PR Prenol lipids]
PR01 Isoprenoids
  PR0101 C5 isoprenoids (hemiterpenes)
    C00129 Isopentenyl diphosphate
    C00235 Dimethylallyl diphosphate
    C11811 1-Hydroxy-2-methyl-2-butenyl 4-diphosphate
  PR0102 C10 isoprenoids (monoterpenes)
    PR010201 Acyclic monoterpenoids
      C00341 Geranyl diphosphate
      C02569 Neryl diphosphate
      C01499 Geranial
      C20222 (6E)-8-Hydroxygeranial
      C17622 (6E)-8-Oxogeranial
      C03985 Linalool
      C11388 (-)-Linalool
      C11389 (+)-Linalool
      C04433 (6E)-8-Hydroxylinalool
      C20221 (6E)-8-Oxolinalool
      C06074 Myrcene
      C09847 Neral
      C09848 (R)-(+)-Citronellal
      C11384 (S)-(-)-Citronellal
      C17384 Citronellal
      C09849 beta-Citronellol
      C11386 (-)-Citronellol
      C09863 Linalyl acetate
      C09871 Nerol
      C01500 Geraniol
      C17621 (6E)-8-Hydroxygeraniol
      C20223 (6E)-8-Oxogeraniol
      C12295 Citronellyl formate
      C12298 Citronellyl acetate
      C18052 Lavandulyl diphosphate
      C09873 beta-Ocimene
      C20943 (R)-Ipsdienol
      C20944 Ipsdienone
    PR010202 Irregular acyclic monoterpenoids
      C04435 cis-2-Methyl-5-isopropylhexa-2,5-dienal
      C11942 trans-2-Methyl-5-isopropylhexa-2,5-dienal
      C11943 trans-2-Methyl-5-isopropylhexa-2,5-dienoic acid
      C11944 cis-2-Methyl-5-isopropylhexa-2,5-dienoic acid
    PR010203 Halogenated dimethyloctane monoterpenoids
    PR010204 Ochtodane monoterpenoids
    PR010205 Ethyl,dimethylcyclohexane monoterpenoids
    PR010206 Cyclopropane and cyclobutane monoterpenoids
      C09842 Chrysanthemic acid
      C16780 Jasmolin I
      C16781 Jasmolin II
      C14337 Bioallethrin
      C18051 Chrysanthemyl diphosphate
      C07594 Pyrethrin I
      C09894 Pyrethrin II
    PR010207 Iridoid, 10-alkyliridoid and secoiridoid monoterpenoids
      C01433 Loganin
      C11663 Loganin pentaacetate
      C01512 Loganate
      C11661 7-Epiloganic acid
      C11636 7-Deoxyloganate
      C01852 Secologanin
      C01957 Secologanate
      C11672 10-Deoxygeniposidic acid
      C11673 Geniposidic acid
      C06069 Iridodial
      C09785 (+)-Iridodial
      C09804 cis-trans-Iridodial lactol
      C11670 Iridodial glucoside
      C11657 Iridodial glucoside tetraacetate
      C11651 8-Epiiridodial
      C11656 8-Epiiridodial glucoside
      C11658 8-Epiiridodial glucoside tetraacetate
      C11666 11-Hydroxyiridodial glucoside pentaacetate
      C11667 8-epi-11-Hydroxyiridodial glucoside pentaacetate
      C06070 Iridotrial
      C11653 Iridotrial glucoside
      C11652 8-Epiiridotrial glucoside
      C06071 Deoxyloganin
      C11646 Deoxyloganin tetraacetate
      C11648 8-Epideoxyloganin
      C11650 8-Epideoxyloganin tetraacetate
      C11659 10-Hydroxyloganin
      C11662 7-Epiloganin tetraacetate
      C11668 7-Dehydrologanin tetraacetate
      C09771 Aucubin
      C09773 Catalpol
      C09776 Didrovaltratum
      C09782 Gentiopicrin
      C09783 Harpagoside
      C09788 Monotropein
      C09791 Nepetalactone cis-trans-form
      C09792 Nepetalactone trans-cis-form
      C09801 Valtratum
      C09802 Verbenalin
      C11645 Lamioside
      C11671 Deutzioside
      C11669 Deutzioside pentaacetate
      C09777 Dolichodial
      C11654 Tarennoside
      C11673 Geniposidic acid
    PR010208 Other cyclopentane monoterpenoids
    PR010209 Menthane monoterpenoids
      C00400 (-)-Menthol
      C06078 Limonene
      C00521 (-)-Limonene
      C06099 (+)-Limonene
      C07271 Limonene-1,2-epoxide
      C19081 (4S)-Limonene-1,2-epoxide
      C18020 p-Menth-8-ene-1,2-diol
      C07276 Limonene-1,2-diol
      C19082 (1R,2R,4S)-Limonene-1,2-diol
      C18019 1-Hydroxy-p-menth-8-en-2-one
      C11937 (1S,4R)-1-Hydroxy-2-oxolimonene
      C19083 (1R,4S)-1-Hydroxy-2-oxolimonene
      C00553 (+)-Neomenthol
      C00843 (-)-Menthone
      C11390 (+)-Menthone
      C11952 (+)-Isomenthone
      C17125 (-)-Isomenthone
      C02904 p-Menthane-3,8-diol
      C09868 Menthofuran
      C18025 (+)-Menthofuran
      C00964 (-)-trans-Carveol
      C11409 (+)-trans-Carveol
      C11395 (4R,6R)-cis-Carveol
      C18017 1,6-Dihydrocarveol
      C11396 (1R,2R,4R)-Dihydrocarveol
      C11397 (1R,2S,4R)-Neo-dihydrocarveol
      C11416 (1S,2R,4S)-Neo-dihydrocarveol
      C11399 (1S,2S,4R)-Iso-dihydrocarveol
      C11411 (1R,2R,4S)-Iso-dihydrocarveol
      C11410 (1R,2S,4S)- Neoiso-dihydrocarveol
      C11400 (1S,2R,4R)-Neoiso-dihydrocarveol
      C01123 (-)-trans-Isopiperitenol
      C01767 (-)-Carvone
      C11383 (+)-(S)-Carvone
      C18018 Dihydrocarvone
      C11398 (1R,4R)-Dihydrocarvone
      C11415 (1S,4S)-Dihydrocarvone
      C11401 (1S,4R)-Iso-dihydrocarvone
      C11412 (1R,4S)-Iso-dihydrocarvone
      C11413 (1S,2S,4S)-Dihydrocarveol
      C09841 Carvone oxide
      C09840 Carvacrol
      C11924 Perillic acid
      C02452 Perillyl alcohol
      C02576 Perillyl aldehyde
      C02289 Isopiperitenone
      C02485 (-)-Isopiperitenone
      C06575 p-Cymene
      C09844 1,8-Cineole
      C20326 2-exo-Hydroxy-1,8-cineole
      C16909 1,4-Cineole
      C00848 6-Oxocineole
      C03092 6-endo-Hydroxycineole
      C17620 Epomediol
      C09836 Ascaridole
      C09875 (R)-(-)-alpha-Phellandrene
      C09877 (+)-beta-Phellandrene
      C09884 Pinocarvone
      C09885 (+)-Piperitone
      C09893 Pulegone
      C17623 (-)-Pulegone
      C09898 alpha-Terpinene
      C09900 gamma-Terpinene
      C09902 (R)-(+)-alpha-Terpineol
      C11393 (-)-alpha-Terpineol
      C16772 DL-alpha-Terpineol
      C17073 Terpineol-4
      C17517 beta-Terpineol
      C17518 gamma-Terpineol
      C09908 Thymol
      C11951 (+)-cis-Isopulegone
      C12300 alpha-Terpinyl acetate
      C12301 beta-Terpinyl acetate
      C12302 gamma-Terpinyl acetate
      C18066 7-Isopropyl-4-methyloxepan-2-one
      C18027 (4R,7S)-7-Isopropyl-4-methyloxepan-2-one
      C11414 (4S,7R)-4-Isopropenyl-7-methyl-2-oxo-oxepanone
      C11402 (4R,7R)-4-Isopropenyl-7-methyl-2-oxo-oxepanone
      C01951 Piperitenone
      C03962 (-)-Menthyl O-beta-D-glucoside
      C04165 (+)-Neomenthyl O-beta-D-glucoside
      C09854 Diosphenol
      C06075 Terpinolene
      C11391 (S)-(+)-alpha-Phellandrene
      C11392 (-)-beta-Phellandrene
      C20243 2-Methylisoborneol
    PR010210 Other cyclohexane monoterpenoids
    PR010211 Cycloheptane monoterpenoids
    PR010212 Bicyclic monoterpenoids
      C00808 (+)-Camphor
      C00809 (-)-Camphor
      C03448 (+)-exo-5-Hydroxycamphor
      C06076 Camphene
      C06304 (+)-Camphene
      C06305 (-)-Camphene
      C01411 Borneol
      C01765 (+)-Borneol
      C01766 (-)-Borneol
      C03037 (+)-Bornane-2,5-dione
      C21929 (-)-Bornane-2,5-dione
      C03190 (+)-Bornyl-diphosphate
      C09837 (1S,2R,4S)-(-)-Bornyl acetate
      C11338 Bornyl acetate
      C02344 (-)-endo-Fenchol
      C16777 Sabinene
      C20230 (+)-Sabinene
      C20242 (-)-Sabinene
      C02462 Sabinene hydrate
      C02213 (+)-cis-Sabinol
      C01868 (+)-Sabinone
      C09880 alpha-Pinene
      C06306 (+)-alpha-Pinene
      C06308 (-)-alpha-Pinene
      C09882 beta-Pinene
      C06307 (-)-beta-Pinene
      C02759 alpha-Pinene-oxide
      C09839 Car-3-ene
      C11382 (+)-3-Carene
      C09859 Fenchone
      C11387 (1S,4R)-(+)-Fenchone
      C09906 Thujone
      C20261 (+)-Thujan-3-ol
      C20260 (+)-Thujan-3-one
      C21702 beta-Thujene
      C09911 Umbellulone
      C11938 Myrtenol
      C11939 Myrtenal
      C11940 Myrtenic acid
      C11941 Pinocarveol
      C02108 1,2-Campholide
      C02952 5-Oxo-1,2-campholide
      C21930 (-)-5-Oxo-1,2-campholide
      C03843 5-exo-Hydroxy-1,2-campholide
      C14515 Camphorquinone
    PR010213 Tricyclic monoterpenoids
      C20241 Tricyclene
    PR010214 Other monoterpenoids
  PR0103 C15 isoprenoids (sesquiterpenes)
    PR010301 Acyclic farnesane sesquiterpenoids
      C01126 2-trans,6-trans-Farnesol
      C03220 2-cis,6-trans-Farnesol
      C03461 2-trans,6-trans-Farnesal
      C00448 trans,trans-Farnesyl diphosphate
      C16826 2-cis,6-trans-Farnesyl diphosphate
      C19760 2-cis,6-cis-Farnesyl diphosphate
      C03115 Farnesyl triphosphate
      C09704 Nerolidol
      C06111 Nerolidyl diphosphate
      C09694 Juvenile hormone III
    PR010302 Furanoid farnesane sesquiterpenoids
      C09689 Ipomoeamarone
      C09660 Dehydrongaione
    PR010303 Irregular acyclic sesquiterpenoids
    PR010304 Cyclobutane and cyclopentane sesquiterpenoids
    PR010305 Cyclofarnesane sesquiterpenoids
      C06082 Abscisate
      C11060 (-)-Abscisic acid
      C13455 Abscisic aldehyde
      C13456 Abscisic alcohol
      C02293 Latia luciferin
      C15971 Dihydrophaseic acid
      C02533 Dehydrovomifoliol
      C15514 8'-Hydroxyabscisate
      C15970 Abscisic acid glucose ester
    PR010306 Bisabolane sesquiterpenoids
      C09621 (-)-alpha-Bisabolol
      C20479 (+)-epi-alpha-Bisabolol
      C09750 Zingiberene
      C20486 7-Epizingiberene
      C09668 Fumagillin
      C19749 (E)-alpha-Bisabolene
      C16775 beta-Bisabolene
      C16814 gamma-Bisabolene
      C19748 (E)-gamma-Bisabolene
      C09649 alpha-Curcumene
      C20179 gamma-Curcumene
    PR010307 Cyclobisabolane sesquiterpenoids
      C17065 Sesquicarene
    PR010308 Elemane sesquiterpenoids
    PR010309 Germacrane sesquiterpenoids
      C16141 (+)-Germacrene A
      C19678 Germacrene A acid
      C22049 8beta-Hydroxygermacrene A acid
      C09672 Germacrene B
      C19747 Germacrene C
      C19619 (+)-Germacrene D
      C16142 (-)-Germacrene D
      C07609 Parthenolide
      C09403 Elephantopin
      C09388 Deoxyelephantopin
      C16286 Geosmin
      C16143 (1E,4S,5E,7R)-Germacra-1(10),5-dien-11-ol
      C09290 Alatolide
    PR010310 Lepidozanes and bicyclogermacrane sesquiterpenoids
      C20175 Bicyclogermacrene
    PR010311 Humulane sesquiterpenoids
      C09684 Humulene
      C20229 10-Hydroxy-alpha-humulene
      C16829 gamma-Humulene
    PR010312 Caryophyllane sesquiterpenoids
      C09629 beta-Caryophyllene
      C19973 (+)-beta-Caryophyllene
      C20478 (E)-2-epi-beta-Caryophyllene
      C09691 Isocaryophyllene
      C16908 Caryophyllene epoxide
    PR010313 Bicyclohumulane sesquiterpenoids
    PR010314 Cuparane sesquiterpenoids
      C20180 (-)-alpha-Cuprenene
    PR010315 Cyclolaurane sesquiterpenoids
    PR010316 Herbertane sesquiterpenoids
    PR010317 Laurane sesquiterpenoids
    PR010318 Trichothecane sesquiterpenoids
      C01860 Trichodiene
      C09747 Vomitoxin
    PR010319 Eudesmane sesquiterpenoids
      C02206 alpha-Santonin
      C09545 beta-Santonin
      C02771 1,2-Dihydrosantonin
      C09344 Artemisin
      C09538 Artemisinin
      C22044 alpha-Selinene
      C20163 5-epi-alpha-Selinene
      C20159 7-epi-alpha-Selinene
      C09723 beta-Selinene
      C19742 (+)-delta-Selinene
      C21707 Selina-4(15),7(11)-diene
      C09663 alpha-Eudesmol
      C09664 beta-Eudesmol
      C17124 gamma-Eudesmol
      C19893 10-epi-gamma-Eudesmol
      C21689 7-epi-alpha-Eudesmol
      C21694 10-epi-Juneol
      C22043 7-epi-ent-Eudesmane-5,11-diol
      C20307 Artemisinic alcohol
      C20308 Artemisinic aldehyde
      C20325 (11R)-Dihydroartemisinic aldehyde
      C20309 Artemisinate
      C09289 Alantolactone
      C09484 Isoalantolactone
    PR010320 Emmotin sesquiterpenoids
    PR010321 Oppositane sesquiterpenoids
    PR010322 Farfugin sesquiterpenoids
    PR010323 Cycloeudesmane sesquiterpenoids
      C09651 Cycloeudesmol
    PR010324 Gorgonane sesquiterpenoids
    PR010325 Eremophilane sesquiterpenoids
      C09627 Capsidiol
    PR010326 Chiloscyphane sesquiterpenoids
    PR010327 Aristolane sesquiterpenoids
      C02004 Aristolochene
      C19708 5-Epiaristolochene
    PR010328 Nardosinane sesquiterpenoids
    PR010329 Brasilane sesquiterpenoids
    PR010330 Cacalol sesquiterpenoids
    PR010331 Valerane sesquiterpenoids
      C16813 Valeranone
    PR010332 Rearranged eudesmane sesquiterpenoids
    PR010333 Cadinane sesquiterpenoids
      C16815 alpha-Cadinene
      C09625 beta-Cadinene
      C06394 (+)-delta-Cadinene
      C07667 Gossypol
      C09680 Hemigossypol
      C16028 Amorpha-4,11-diene
      C09938 (+)-8-Hydroxycalamenene
    PR010334 Alliacane sesquiterpenoids
    PR010335 Oplopane sesquiterpenoids
    PR010336 Mutisianthol sesquiterpenoids
    PR010337 Drimane sesquiterpenoids
      C19743 (-)-Drimenol
      C21843 Drimendiol
      C09399 Drimenin
    PR010338 Coloratane sesquiterpenoids
    PR010339 Xanthane sesquiterpenoids
      C09601 Xanthatin
      C09562 Tomentosin
    PR010340 Carabrane sesquiterpenoids
      C17492 Curcumenone
    PR010341 Guaiane sesquiterpenoids
      C09561 Thapsigargin
      C09633 Chamazulene
      C09499 Matricin
      C09675 Guaiazulene
      C09676 Guaiol
      C21705 Guaia-4,6-diene
      C21685 (1R,4R,5S)-(-)-Guaia-6,10(14)-diene
    PR010342 Pseudoguaiane sesquiterpenoids
      C09523 Parthenin
      C09291 Amaralin
    PR010343 Aromadendrane sesquiterpenoids
    PR010344 Cubebane and ivaxillarane sesquiterpenoids
      C09647 alpha-Cubebene
      C09648 beta-Cubebene
    PR010345 Patchoulane sesquiterpenoids
      C17505 Cyperene
      C17504 Sugeonol
      C17506 Sugeonyl acetate
    PR010346 Valerenane sesquiterpenoids
      C09743 Valerenic acid
    PR010347 Africanane sesquiterpenoids
      C21660 (+)-Isoafricanol
    PR010348 Lippifoliane and himachalane sesquiterpenoids
      C09682 Himachalol
    PR010349 Longipinane sesquiterpenoids
      C20804 alpha-Longipinene
    PR010350 Longifolane sesquiterpenoids
      C09699 Longifolene
    PR010351 Longibornane sesquiterpenoids
    PR010352 Pinguisane sesquiterpenoids
    PR010353 Thapsane and fukinane sesquiterpenoids
    PR010354 Picrotoxane sesquiterpenoids
      C09529 Picrotoxinin
      C09570 Tutin
    PR010355 Daucane sesquiterpenoids
      C09628 Carotol
    PR010356 Isodaucane sesquiterpenoids
    PR010357 Perforane and pacifigorgiane sesquiterpenoids
    PR010358 Asteriscane sesquiterpenoids
      C21677 (3S)-(+)-Asterisca-2(9),6-diene
    PR010359 Illudane and protoilludane sesquiterpenoids
      C09687 Illudin M
      C09688 Illudin S
    PR010360 Sterpurane sesquiterpenoids
    PR010361 Illudalane sesquiterpenoids
    PR010362 Isolactarane, merulane, lactarane and marasmane sesquiterpenoids
      C09701 Marasmic acid
    PR010363 Furodysin and furodysinin sesquiterpenoids
    PR010364 Botrydial sesquiterpenoids
      C09622 Botrydial
    PR010365 Spirovetivane sesquiterpenoids
      C09737 Solavetivone
      C12142 Vetispiradiene
    PR010366 Acorane sesquiterpenoids
    PR010367 Chamigrane sesquiterpenoids
    PR010368 Spirosesquiterpenoids
    PR010369 Cedrane and isocedrane sesquiterpenoids
      C09630 alpha-Cedrene
      C09631 alpha-Cedrol
      C18245 8-epi-Cedrol
    PR010370 Zizaane and prezizaane sesquiterpenoids
      C16269 (+)-epi-Isozizaene
      C17954 Albaflavenone
      C17953 (5S)-Albaflavenol
      C17955 (5R)-Albaflavenol
    PR010371 Clovane sesquiterpenoids
    PR010372 Precapnellane and capnellane sesquiterpenoids
    PR010373 Hirsutane and rearranged hisutane sesquiterpenoids
    PR010374 Pentalenane sesquiterpenoids
      C01841 Pentalenene
      C19938 Pentalen-13-ol
      C19939 Pentalen-13-al
      C20407 Pentalenolactone
      C20399 Pentalenolactone D
      C20402 Neopentalenolactone D
      C20398 Pentalenolactone E
      C20397 Pentalenolactone F
      C20405 Pentalenate
      C20403 1-Deoxy-11beta-hydroxypentalenate
      C20400 1-Deoxy-11-oxopentalenate
      C20404 1-Deoxypentalenate
    PR010375 Silphinane, silphiperfoliane and presilphiperfoliane sesquiterpenoids
    PR010376 Isocomane sesquiterpenoids
      C20477 (-)-alpha-Isocomene
    PR010377 Panasinsane sesquiterpenoids
    PR010378 Modhephane sesquiterpenoids
    PR010379 Quadrane sesquiterpenoids
    PR010380 Campherenane and santalane sesquiterpenoids
      C09719 alpha-Santalol
      C09720 beta-Santalol
    PR010381 Sativane sesquiterpenoids
      C09678 Helminthosporol
    PR010382 Copacamphane and sinularane sesquiterpenoids
    PR010383 Copaane sesquiterpenoids
      C09639 alpha-Copaene
      C20274 beta-Copaene
    PR010384 Ishwarane sesquiterpenoids
    PR010385 Rotundane sesquiterpenoids
    PR010386 Thujopsane sesquiterpenoids
      C09740 (-)-Thujopsene
      C20724 (+)-Thujopsene
    PR010387 Bourbonane sesquiterpenoids
    PR010388 Gymnomitrane sesquiterpenoids
    PR010389 Other sesquiterpenoids
  PR0104 C20 isoprenoids (diterpenes)
    PR010401 Acyclic diterpenoids
      C00353 Geranylgeranyl diphosphate
      C01389 Phytol
      C11356 trans,trans,cis-Geranylgeranyl diphosphate
      C01607 Phytanate
      C02982 L-2-Hydroxyphytanate
      C02117 2-Oxophytanate
      C20764 Phytyl phosphate
      C05427 Phytyl diphosphate
      C09094 Geranylgeraniol
      C13273 Plaunotol
      C08588 Crocetin
    PR010402 Prenylbisabolane and cyclophytane diterpenoids
    PR010403 Labdane and halimane diterpenoids
      C06089 ent-Copalyl diphosphate
      C11901 Copalyl diphosphate
      C11902 9alpha-Copalyl diphosphate
      C20270 Copal-8-ol diphosphate
      C21727 (13E)-Labda-7,13-dien-15-yl diphosphate
      C21729 (12E)-Labda-8(17),12,14-triene
      C21728 Labda-7,13(16),14-triene
      C09076 Coleonol
      C19963 Tuberculosinol
      C19964 (13S)-Isotuberculosinol
      C19836 Tuberculosinyl diphosphate
      C18224 Stemod-13(17)-ene
      C18223 Stemar-13-ene
      C09183 Sclareol
      C20158 (13E)-Labda-7,13-dien-15-ol
      C20185 (12E)-9alpha-Labda-8(17),12,14-triene
      C20481 cis-Abienol
    PR010404 Colensane and clerodane diterpenoids
      C21093 Terpentecin
      C19815 Terpentedienyl diphosphate
    PR010405 Abietane diterpenoids
      C06087 Abietic acid
      C11889 Neoabietic acid
      C12078 Dehydroabietic acid
      C17920 Dihydroabietic acid
      C12077 Palustric acid
      C11878 (-)-Abietadiene
      C11880 Neoabietadiene
      C11879 Levopimaradiene
      C11882 Abietinol
      C11884 Neoabietinol
      C11883 Levopimarinol
      C11887 Abietal
      C11885 Neoabietal
      C11886 Levopimarinal
      C09092 Ferruginol
      C20329 Abieta-7,13-dien-18,18-diol
      C21425 Abieta-8,11,13-triene
    PR010406 Cycloaibetiane and Abeoabietaine diterpenoids
      C10317 Coleone A
    PR010407 Totarane and nagilactone diterpenoids
    PR010408 Pimarane diterpenoids
      C11877 (+)-Sandaracopimaradiene
      C18015 Momilactone A
      C18016 3beta-Hydroxy-9beta-pimara-7,15-diene-19,6beta-olide
      C06086 Pimaradiene
      C18228 ent-Pimara-8(14),15-diene
      C19810 ent-Pimara-9(11),15-diene
      C18225 9beta-Pimara-7,15-diene
      C18211 Isopimara-7,15-diene
      C18221 Isopimaradienol
      C18222 Isopimaradienal
      C09118 Isopimaric acid
      C20147 9beta-Pimara-7,15-dien-19-ol
      C20148 9beta-Pimara-7,15-dien-19-al
      C20149 9beta-Pimara-7,15-dien-19-oate
    PR010409 Cassane and vouacapane diterpenoids
    PR010410 Cleistanthane and isocleistanthane diterpenoids
      C09188 Spruceanol
    PR010411 Isocopalane and spongiane diterpenoids
    PR010412 Podocarpane diterpenoids
      C18226 ent-Cassa-12,15-diene
      C09171 Podocarpic acid
    PR010413 Kaurane and phyllocladane diterpenoids
      C06090 ent-Kaurene
      C11872 Kaur-16-en-18-ol
      C11873 Kaur-16-en-18-al
      C11874 Kaur-16-en-18-oic acid
      C11875 ent-7alpha-Hydroxykaur-16-en-19-oic acid
      C11876 6beta,7beta-Dihydroxykaurenoic acid
      C09081 7beta,12alpha-Dihydroxykaurenolide
      C20212 Steviol
      C09189 Stevioside
    PR010414 Beyerane diterpenoids
    PR010415 Villanovane, atisane, trachylobane and helvifulvane diterpenoids
    PR010416 Aphidicolane diterpenoids
      C11890 Aphidicolan-16beta-ol
      C11892 Aphidicol-15-ene
      C11891 Aphidicol-16-ene
      C06088 Aphidicolin
    PR010417 Gibberellins
      C00859 Gibberellin A1
      C01699 Gibberellin A3
      C11864 Gibberellin A4
      C20633 Methyl gibberellin A4
      C11871 Gibberellin A5
      C11856 Gibberellin A6
      C11867 Gibberellin A7
      C03579 Gibberellin A8
      C11870 Gibberellin A8-catabolite
      C11863 Gibberellin A9
      C20632 Methyl gibberellin A9
      C11866 2,3-Dehydro-gibberellin A9
      C11857 Gibberellin A12
      C06093 Gibberellin A12 aldehyde
      C11858 Gibberellin A14
      C11853 Gibberellin A14 aldehyde
      C14162 Gibberellin A15
      C11860 Gibberellin A15 open lactone
      C02034 Gibberellin A19
      C02035 Gibberellin A20
      C11861 Gibberellin A24
      C06096 Gibberellin A29
      C11855 Gibberellin A29-catabolite
      C11868 Gibberellin A34
      C11869 Gibberellin A34-catabolite
      C11862 Gibberellin A36
      C14161 Gibberellin A37
      C11859 Gibberellin A37 open lactone
      C12308 Gibberellin A44
      C06095 Gibberellin A44 diacid
      C11865 Gibberellin A51
      C11854 Gibberellin A51-catabolite
      C06094 Gibberellin A53
      C11905 Gibberellin A53 aldehyde
      C04070 Gibberellin 2-O-beta-D-glucoside
    PR010418 Leucothol and grayanotoxane diterpenoids
      C09103 Grayanotoxin I
      C19992 Rhodojaponin I
      C09180 Rhodojaponin IV
      C09063 Asebotoxin II
    PR010419 Cembrane diterpenoids
      C11893 Cembrene
      C09140 Neocembrene
      C20922 Cembrene C
      C20923 (R)-Nephthenol
    PR010420 Rearranged cembrane diterpenoids
    PR010421 Eunicellane and asbestinane diterpenoids
    PR010422 Sphaerane diterpenoids
    PR010423 Briarane diterpenoids
    PR010424 Dolabellane and modified dolabellane diterpenoids
      C21687 (3E,7E)-Dolabella-3,7-dien-18-ol
    PR010425 Dolastane and modified dolastane diterpenoids
    PR010426 Cyathane diterpenoids
    PR010427 Sphaeroane diterpenoids
    PR010428 Verrucosane and modified verrucosane diterpenoids
    PR010429 Casbane diterpenoids
      C01414 Casbene
    PR010430 Jatrophane and cyclojatrophane diterpenoids
    PR010431 Lathyrane diterpenoids
      C09125 Lathyrol
    PR010432 Rhamnofolane and daphnane diterpenoids
    PR010433 Tigliane and ingenane diterpenoids
      C09155 Phorbol
      C03019 Phorbol 13-butanoate
      C03634 Phorbol 12,13-dibutanoate
      C05151 12-O-Tetradecanoylphorbol 13-acetate
      C09086 Diterpenoid EF-D
      C09157 Phorbol 12-tiglate 13-decanoate
      C09143 Pedilstatin
    PR010434 Jatropholane and secojatropholane diterpenoids
    PR010435 Fusicoccane diterpenoids
      C18229 Fusicocca-2,10(14)-diene
      C09093 Fusicoccin H
    PR010436 Valparane and mulinane diterpenoids
    PR010437 Spatane diterpenoids
    PR010438 Verticillane diterpenoids
    PR010439 Taxane and Abeotaxane diterpenoids
      C07394 Paclitaxel
      C11894 Taxa-4(5),11(12)-diene
      C11895 Taxa-4(20),11(12)-dien-5alpha-ol
      C11896 Taxa-4(20),11(12)-dien-5alpha-yl acetate
      C11897 Taxa-4(20),11(12)-dien-5alpha,13alpha-diol
      C11898 Taxa-4(20),11(12)-dien-5alpha-acetoxy-10beta-ol
    PR010440 Trinervitane and kempane diterpenoids
    PR010441 Amphilectane, cycloamphilectane, adociane and neoamphilectane diterpenoids
      C19816 Elisabethatriene
      C22110 Isoelisabethatriene
    PR010442 Xenicane and xeniaphyllane diterpenoids
    PR010443 Viscidane diterpenoids
    PR010444 Eremane diterpenoids
    PR010445 Prenyleudesmane, prenylgermacrane and prenylbicyclogermacrane diterpenoids
    PR010446 Lobane diterpenoids
    PR010447 Pachydictyane and cneorubin diterpenoids
      C09057 Acutilol A
      C16858 Pachydictyol A
    PR010448 Serrulatane and biflorane diterpenoids
    PR010449 Decipiane diterpenoids
    PR010450 Sacculatane diterpenoids
    PR010451 Obtusane diterpenoids
    PR010452 Irieol diterpenoids
    PR010453 Sphenolobane diterpenoids
    PR010454 Ginkgolides and Bilobalides
      C07601 Ginkgolide A
      C07602 Ginkgolide B
      C07603 Ginkgolide C
      C07604 Ginkgolide J
      C16816 Ginkgolide M
    PR010455 Other diterpenoids
  PR0105 C25 isoprenoids (sesterterpenes)
    PR010501 Acyclic sesterterpenoids
      C04217 all-trans-Pentaprenyl diphosphate
      C17435 di-trans,poly-cis-Pentaprenyl diphosphate
    PR010502 Cyclohexane sesterterpenoids
      C17156 Manoalide
    PR010503 Cericerane sesterterpenoids
    PR010504 Bicyclic sesterterpenoids
    PR010505 Cheilanthane and ophiobolane sesterterpenoids
      C09145 Ophiobolin A
      C16818 Ophiobolin F
    PR010506 Scalarane sesterterpenoids
    PR010507 Other sesterterpenoids
  PR0106 C30 isoprenoids (triterpenes)
    PR010601 Acyclic triterpenoids
      C00751 Squalene
      C01054 (S)-2,3-Epoxysqualene
      C03428 Presqualene diphosphate
      C21732 (3S,22S)-2,3:22,23-Diepoxy-2,3,22,23-tetrahydrosqualene
      C19839 4,4'-Diaponeurosporen-4-al
      C16146 4,4'-Diaponeurosporenic acid
      C16144 4,4'-Diapophytoene
      C16145 4,4'-Diaponeurosporene
      C21766 4,4'-Diapolycopen-4-al
      C21768 4,4'-Diapolycopen-4-oate
      C19798 4,4'-Diapolycopenedial
      C21770 4,4'-Diapolycopene-4,4'-dioate
      C19840 4,4'-Diapophytofluene
      C19841 4,4'-Diapo-zeta-carotene
      C19797 4,4'-Diapolycopene
      C19798 4,4'-Diapolycopenedial
      C21770 4,4'-Diapolycopene-4,4'-dioate
      C16148 Staphyloxanthin
      C16147 Glucosyl-4,4'-diaponeurosporenoate
    PR010602 Cyclohexane triterpenoids
    PR010603 Botryococcene triterpenoids
      C20432 C30 Botryococcene
      C20433 3-Methyl-1,2-didehydro-2,3-dihydrobotryococcene
      C20434 20-Methyl-21,22-didehydro-20,21-dihydrobotryococcene
      C20435 3,20-Dimethyl-1,2,21,22-tetradehydro-2,3,20,21-tetrahydrobotryococcene
    PR010604 Prostostane and fusidane triterpenoids
      C06694 Fusidic acid
    PR010605 Lanostane triterpenoids
    PR010606 Cycloartane triterpenoids
    PR010607 Cucurbitane triterpenoids
    PR010608 Dammarane triterpenoids
      C08621 Dammarenediol-I
      C19829 Dammarenediol-II
      C08622 Dipterocarpol
      C08949 Gypenoside XXV
      C20736 Gypenoside XVII
      C20777 Gypenoside LXXV
      C20713 Ginsenoside Rb1
      C20725 Ginsenoside Rd
      C08944 Ginsenoside Re
      C08945 Ginsenoside Rf
      C08946 Ginsenoside Rg1
      C20778 Ginsenoside Rg3
      C22129 Ginsenoside Rh1
      C22128 (20S)-Ginsenoside Rh2
      C08961 Notoginsenoside R1
      C20780 Ginsenoside F1
      C20779 Ginsenoside F2
      C22127 Ginsenoside C-K
    PR010609 Tirucallane/euphane triterpenoids
      C08624 Euphol
    PR010610 Apotirucallane triterpenoids
      C08748 Azadirachtin A
      C11047 3-Acetyl-1-tigloylazadirachtinin
    PR010611 Nortriterpenoids
      C08778 Quassin
      C08771 Neoquassin
    PR010612 Quassinoid nortriterpenoids
    PR010613 Baccharane triterpenoids
    PR010614 Lupane triterpenoids
      C08628 Lupeol
      C08630 Lupeol acetate
      C08619 Betulinic acid
      C08618 Betulin
      C19863 Lupan-3beta,20-diol
    PR010615 Oleanane triterpenoids
      C17148 Oleanolic acid
      C20946 Oleanolic aldehyde
      C08964 Oleanoic acid 3-O-glucuronide
      C08950 Gypsogenin
      C08952 Gypsogenin 3-O-rhamnosylglucuronide
      C08932 Bayogenin 3-O-cellobioside
      C02284 Glycyrrhizinate
      C02283 Glycyrrhetinate
      C03930 3alpha-Hydroxyglycyrrhetinate
      C02943 3-Oxoglycyrrhetinate
      C08616 beta-Amyrin
      C08947 Gymnemic acid I
      C08972 Quillaic acid
      C08959 Medicagenic acid 3-O-triglucoside
    PR010616 Taraxerane, multiflorane, glutinane and friedelane triterpenoids
      C08637 Taraxerol
      C19801 Isomultiflorenol
      C20188 Glutinol
    PR010617 Pachysanane triterpenoids
      C08615 alpha-Amyrin
    PR010618 Taraxastane, ursane and bauerane triterpenoids
      C08988 Ursolic acid
      C08636 Taraxasterol
      C16939 Crataegolic acid
      C08617 Asiatic acid
    PR010619 Hopane triterpenoids
    PR010620 Neohopane, fernane, adianane and filicane triterpenoids
      C16958 Fernenol
      C08625 Fernene
      C17901 Simiarenol
    PR010621 Arborinane and stictane triterpenoids
    PR010622 Gammacerane triterpenoids
      C06083 Tetrahymanol
    PR010623 Serratane and onocerane triterpenoids
      C21734 alpha-Onocerin
    PR010624 Polypodane, malabaricane and podiodane triterpenoids
      C19832 Thalianol
      C21733 Pre-alpha-onocerin
    PR010625 Other triterpenoids
      C08965 Pfaffic acid
  PR0107 C40 isoprenoids (tetraterpenes)
    C02094 beta-Carotene
    C05433 alpha-Carotene
    C05430 zeta-Carotene
